Curated chemical-gene interactions, Comparative Toxicogenomics Database
Organism: Homo sapiens

The compound results in increased expression of mRNA:
- AKAP9, ALDOA, ALDOC, ANKRD37, CA9, EGLN1, EGR1, ENO1, ENO2, GAPDH, HILPDA, HK1, HK2, LDHA, MDM2, MIF, NPPB, NUB1, P4HA2, PDK1, PDK3, PGK1, PLOD3, SERPINE1, TFRC, VEGFA (PMID 19502547)
- CD83, CD86, CXCL8 (PMID 19641517)
- HBEGF (PMID 26800359)

The compound results in decreased expression of mRNA:
- ACE, AK1, BNIP3L, CAT, EGLN2, ERCC2, GPX3, HIF3A, IL1R1, PPP2R1B, PSPH (PMID 19502547)
- AQP3 (PMID 19641517)
- HAMP (PMID 25633564)

The compound results in decreased activity of protein:
- AKR1C1, AKR1C2, AKR1C3, AKR1C4 (PMID 12604236)
- ANPEP (PMID 17109655)
- ASPA (PMID 17027983)
- MMP8 (PMID 15057751)

The compound results in increased activity of protein:
- CFTR (PMID 15921678)
- HIF1A (PMID 19502547)

The compound analog affects the activity of protein:
- TP53 (PMID 35435491)

The compound results in increased expression of protein:
- VEGFA (PMID 19502547)

Interactions in context:
- [copper(II) nitrate binds to the compound binds to Quinolones] which results in increased activity of AHR protein (PMID 27180721)
- Resveratrol inhibits the reaction [[copper(II) nitrate binds to the compound binds to Quinolones] which results in increased activity of AHR protein] (PMID 27180721)
- Edetic Acid promotes the reaction [the compound results in decreased activity of ANPEP protein] (PMID 17109655)
- [the compound results in decreased activity of MBTPS2 protein] which affects the localization of ATF6 protein (PMID 21355074)
- [the compound results in decreased activity of MBTPS2 protein] which results in decreased cleavage of ATF6 protein (PMID 21355074)
- Acetylcysteine inhibits the reaction [the compound results in increased expression of CD86 mRNA] (PMID 19641517)
- SB 203580 inhibits the reaction [the compound results in increased expression of CD86 mRNA] (PMID 19641517)
- [copper(II) nitrate binds to the compound binds to Quinolones] which results in increased expression of CYP1A1 mRNA (PMID 27180721)
- [Copper binds to phthalic acid binds to the compound] which results in increased expression of H2AX protein modified form (PMID 22659117)
- 4'-O-methylalpinumisoflavone inhibits the reaction [the compound deficiency results in increased activity of HIF1A protein] (PMID 19091749)
- alpinumisoflavone inhibits the reaction [the compound deficiency results in increased activity of HIF1A protein] (PMID 19091749)
- the compound inhibits the reaction [9,10-phenanthrenequinone results in decreased expression of HMOX1 protein] (PMID 15629867)
- the compound inhibits the reaction [Cadmium Chloride results in increased expression of HMOX1 mRNA] (PMID 9747510)
- the compound inhibits the reaction [Hydrogen Peroxide results in increased expression of HMOX1 mRNA] (PMID 9747510)
- the compound inhibits the reaction [Oxygen results in increased expression of HMOX1 mRNA] (PMID 9747510)
- the compound inhibits the reaction [Raloxifene Hydrochloride results in increased expression of HMOX1 mRNA] (PMID 20888885)
- the compound inhibits the reaction [sodium arsenite results in increased expression of HMOX1 mRNA] (PMID 9747510)
- the compound affects the reaction [Smoke results in increased expression of ICAM1 protein] (PMID 15560890)
- the compound inhibits the reaction [Mustard Gas results in increased degradation of LAMC2 protein] (PMID 18095945)
- [the compound results in decreased activity of MBTPS2 protein] which affects the localization of SREBF1 protein (PMID 21355074)
- [the compound results in decreased activity of MBTPS2 protein] which results in decreased cleavage of SREBF1 protein (PMID 21355074)
- the compound inhibits the reaction [Patulin results in increased degradation of OCLN protein] (PMID 19013514)
- the compound affects the reaction [Smoke results in increased expression of SELE protein] (PMID 15560890)
- the compound inhibits the reaction [9,10-phenanthrenequinone results in decreased expression of SOD1 protein] (PMID 15629867)
- the compound inhibits the reaction [[Hydrogen Peroxide co-treated with Nitroprusside] results in decreased expression of SOD1 protein] (PMID 20674559)
- the compound inhibits the reaction [[Hydrogen Peroxide co-treated with Nitroprusside] results in increased expression of SOD2 protein] (PMID 20674559)
- the compound inhibits the reaction [Hydrogen Peroxide affects the localization of STAT3 protein] (PMID 10364193)
- the compound inhibits the reaction [Adenosine Triphosphate results in decreased expression of TIMM17A protein] (PMID 24315374)

Effects on cell and tissue processes:
- the compound inhibits the reaction [9,10-phenanthrenequinone results in increased apoptotic process], in Lung, Epithelial Cells, Cell Line, Tumor (PMID 15629867)
- the compound inhibits the reaction [Butylated Hydroxytoluene results in increased apoptotic process], in U937 Cells (PMID 10490238)
- the compound inhibits the reaction [Hydrogen Peroxide promotes the reaction [Nitroprusside results in increased apoptotic process]], in Cell Line, Tumor (PMID 20674559)
- the compound inhibits the reaction [Tetrachlorodibenzodioxin results in decreased apoptotic process], in Mammary Glands, Human, Cell Line, Tumor (PMID 16213648)
- [the compound results in decreased activity of MBTPS2 protein] which results in increased apoptotic process, in Adipose Tissue, Cell Line, Tumor (PMID 21355074)
- the compound analog affects ATP biosynthetic process, in HCT116 Cells (PMID 35435491)
- the compound affects the reaction [9,10-phenanthrenequinone affects cellular metabolic process], in Skin, Cell Line, Tumor (PMID 32493877)
- the compound results in increased positive regulation of cell death, in MCF-7 Cells (PMID 22659117)
- the compound results in increased positive regulation of cell death, in Prostate, Cell Line, Tumor (PMID 22659117)
- the compound results in increased positive regulation of cell death, in HT29 Cells (PMID 22659117)
- the compound results in increased positive regulation of cell death, in Hepatocytes, Cell Line, Tumor (PMID 25633564)
- [Copper binds to phthalic acid binds to the compound] which results in increased positive regulation of cell death, in MCF-7 Cells (PMID 22659117)
- [Copper binds to phthalic acid binds to the compound] which results in increased positive regulation of cell death, in Prostate, Cell Line, Tumor (PMID 22659117)
- [Copper binds to phthalic acid binds to the compound] which results in increased positive regulation of cell death, in Ovary, Cell Line, Tumor (PMID 22659117)
- [Copper binds to phthalic acid binds to the compound] which results in increased positive regulation of cell death, in HT29 Cells (PMID 22659117)
- the compound results in increased positive regulation of reactive oxygen species biosynthetic process, in Ovary, Cell Line, Tumor (PMID 22659117)
- [Copper binds to phthalic acid binds to the compound] which results in increased positive regulation of reactive oxygen species biosynthetic process, in Ovary, Cell Line, Tumor (PMID 22659117)

Compound: 1,10-phenanthroline (MeSH C025205)
